Relations of Homo sapiens KYAT3 in Comparative Toxicogenomics Database, through Pathway Commons
Gene-to-gene relations here were derived automatically, often by joining two papers through a shared chemical. They need not mean that one gene acts on the other.

KYAT3 has its expression controlled by FGF2 [PMID 37664457]; PPARA [PMID 19710929].
KYAT3 has its state changed by ABCB1 [PMID 25728017, 28903495]; ALAD [PMID 16341691, 19515364, 20510440, 28903495, 30025905, 30081045]; ALDH2 [PMID 28212632, 28903495]; BACH1 [PMID 28903495, 36096218]; GCLM [PMID 25728017, 28903495]; GSTT1 [PMID 25728017, 28903495]; HECTD4 [PMID 28212632, 28903495]; MT2A [PMID 22005883, 28903495]; MYL2 [PMID 28212632, 28903495]; SLC11A2 [PMID 25483413, 28903495]; SLC4A7 [PMID 17687451, 28903495]; STIM1 [PMID 24953315, 28903495]; TRPC1 [PMID 24953315, 28903495]; VDR [PMID 19515364, 20692022, 23433214, 28903495].
KYAT3 is affected by 17beta-estradiol [PMID 23019147, 32145629]; 4,4'-sulfonyldiphenol [PMID 34186270]; Bisphenol B [PMID 34186270]; FR900359 [PMID 37730182]; Lactic Acid [PMID 30851411]; N(alpha)-methyl-L-tryptophan [PMID 31054353]; aflatoxin B1 [PMID 27153756]; aflatoxin M1 [PMID 30928695]; antimycin A [PMID 33512557]; aristolochic acid A [PMID 33212167]; benzo[a]pyrene [PMID 27901495]; benzo[a]pyrene diol epoxide I [PMID 19150397]; bisphenol A [PMID 31601247, 34186270]; bisphenol F [PMID 34186270]; cadmium dichloride [PMID 24527689]; dicrotophos [PMID 28302478]; doxorubicin [PMID 29803840]; fenpyroximate [PMID 33512557]; formaldehyde [PMID 23649840]; fulvestrant [PMID 31601247]; ivermectin [PMID 32959892]; lead(0) [PMID 28903495]; picoxystrobin [PMID 33512557]; pirinixic acid [PMID 19710929]; quercetin [PMID 21632981].
KYAT3 is affected by sunitinib [PMID 31533062]; tebufenpyrad [PMID 33512557]; urethane [PMID 28818685].